Enzyme: vinylacetyl-CoA Delta-isomerase
EC 5.3.3.3
Class: Isomerases > Intramolecular oxidoreductases > Transposing C=C bonds
Systematic name: vinylacetyl-CoA Delta3-Delta2-isomerase
Also called: vinylacetyl coenzyme A Delta-isomerase; vinylacetyl coenzyme A isomerase; Delta3-cis-Delta2-trans-enoyl-CoA isomerase

## Reaction
vinylacetyl-CoA = (E)-but-2-enoyl-CoA

## Reactions in KEGG
Vinylacetyl-CoA <=> Crotonoyl-CoA (R03031)

## Substrates
vinylacetyl-CoA

## Products
(E)-but-2-enoyl-CoA

## Pathways
Butanoate metabolism (map00650)
Metabolic pathways (map01100)

## Comment
Also acts on 3-methyl-vinylacetyl-CoA.

## Orthologs
4-hydroxybutyryl-CoA dehydratase / vinylacetyl-CoA-Delta-isomerase (abfD, K14534)

## History
EC 5.3.3.3 created 1961, modified 2011

## References
Lynen F et al. Die biochemische Funktion des Biotins. Angew Chem 71:481-486 (1959)
RILLING HC and COON MJ. The enzymatic isomerization of alpha-methylvinylacetyl coenzyme A and the specificity of a bacterial alpha-methylcrotonyl coenzyme A carboxylase. J Biol Chem 235:3087-92 (1960) PMID:13741692
